MNXR106247: Prostaglandin E1 exchange

Reaction: prostaglandin E1 (MNXM730388) [side 1] = prostaglandin E1 (MNXM730388) [side 2]
Mass and charge balanced. Transport between compartments.
Compounds:
- prostaglandin E1 (MNXM730388; chebi:57397), C20H33O5, charge -1, SMILES CCCCC[C@H](O)/C=C/[C@H]1[C@H](O)CC(=O)[C@@H]1CCCCCCC(=O)[O-]

The same reaction in each source database:
- BiGG EX_prostge1_e (Prostaglandin E1 exchange): Prostaglandin E1 [model boundary] = Prostaglandin E1 [extracellular]
- BiGG r2363 (Organic anion transporter 5 Utilized transport): Prostaglandin E1 [cytosol] = Prostaglandin E1 [extracellular]
- Rhea 50980: prostaglandin E1(out) = prostaglandin E1(in)
- VMH r2363: prostaglandin E1(1-) [extracellular] => prostaglandin E1(1-) [cytosol]
